Relations of Homo sapiens ACKR4 in Comparative Toxicogenomics Database, through Pathway Commons

ACKR4 is affected by 2,3,7,8-tetrachlorodibenzodioxine [PMID 21998131]; folic acid [PMID 17320366]; methylarsonous acid [PMID 25177542]; nickel atom [PMID 25583101]; perfluorooctanoic acid [PMID 36326898]; progesterone [PMID 18070364, 20864642]; valproic acid [PMID 29154799].